Inhibition of the mitochondrial complex I of nigro-striatal neurons leads to parkinsonian motor deficits (part 1 of 3)
Adverse outcome pathway 3, AOP-Wiki. Short name: Mitochondrial dysfunction and Neurotoxicity
OECD status: WPHA/WNT Endorsed

Abstract:
This Adverse outcome Pathway (AOP) describes the linkage between inhibition of complex I (CI) of the mitochondrial respiratory chain and motor deficit as in parkinsonian disorders. Binding of an inhibitor to complex I has been defined as the molecular initiating event (MIE) that triggers mitochondrial dysfunction, impaired proteostasis, which then cause degeneration of dopaminergic (DA) neurons of the nigro-striatal pathway. Neuroinflammation is triggered early in the neurodegenerative process and exacerbates it significantly. These causatively linked cellular key events result in motor deficit symptoms, typical for parkinsonian disorders, including Parkinson's disease (PD), described in this AOP as an Adverse Outcome (AO). Since the release of dopamine in the striatum by DA neurons of the Substantia Nigra pars compacta (SNpc) is essential for motor control, the key events refer to these two brain structures. The weight-of-evidence supporting the relationship between the described key events is based mainly on effects observed after an exposure to the chemicals rotenone and 1-methyl-4-phenyl-1,2,3,6-tetrahydropyridine (MPTP), i.e. two well-known inhibitors of complex I. Data from experiments with these two chemicals reveal a significant concordance in the dose-response relationships between the MIE and AO and within key events (KEs). Also essentiality of the described KEs for this AOP is strong since there is evidence from knock out animal models, engineered cells or replacement therapies that blocking, preventing or attenuating an upstream KE is mitigating the AO. Similarly, there is proved experimental support for the key event relationships (KERs) as multiple studies performed with modulating factors that attenuate (particularly with antioxidants) or augment (e.g. overexpression of viral-mutated α-synuclein) a KE up show that such interference leads to an increase of KE down or the AO. Information from in vitro and in vivo experiments is complemented by human studies in brain tissues from individuals with sporadic Parkinson's disease (Keeney et al., 2006) to support the pathways of toxicity proposed in this AOP.

Events in order:
1. Molecular initiating event: Binding of inhibitor, NADH-ubiquinone oxidoreductase (complex I) [molecular level]
2. Key event: Inhibition, NADH-ubiquinone oxidoreductase  (complex I) [cellular level]
3. Key event: Increase, Mitochondrial dysfunction [cellular level]
4. Key event: Proteostasis, impaired [cellular level]
5. Key event: Degeneration of dopaminergic neurons of the nigrostriatal pathway [organ level]
6. Key event: Neuroinflammation [tissue level]
7. Adverse outcome: Parkinsonian motor deficits [individual level]

Causal links:
- Binding of inhibitor, NADH-ubiquinone oxidoreductase (complex I) -> Inhibition, NADH-ubiquinone oxidoreductase  (complex I) (adjacent, evidence high, quantitative understanding low)
- Inhibition, NADH-ubiquinone oxidoreductase  (complex I) -> Increase, Mitochondrial dysfunction (adjacent, evidence high, quantitative understanding moderate)
- Increase, Mitochondrial dysfunction -> Proteostasis, impaired (adjacent, evidence moderate, quantitative understanding low)
- Proteostasis, impaired -> Degeneration of dopaminergic neurons of the nigrostriatal pathway (adjacent, evidence high, quantitative understanding moderate)
- Degeneration of dopaminergic neurons of the nigrostriatal pathway -> Parkinsonian motor deficits (adjacent, evidence high, quantitative understanding high)
- Degeneration of dopaminergic neurons of the nigrostriatal pathway -> Neuroinflammation (adjacent, evidence moderate, quantitative understanding moderate)
- Neuroinflammation -> Degeneration of dopaminergic neurons of the nigrostriatal pathway (adjacent, evidence moderate, quantitative understanding moderate)
- Increase, Mitochondrial dysfunction -> Degeneration of dopaminergic neurons of the nigrostriatal pathway (non-adjacent, evidence moderate, quantitative understanding low)

Prototypical stressors: MPP+; Rotenone (CAS 83-79-4); Deguelin (CAS 522-17-8); Pyrimidifen (CAS 105779-78-0); Fenpyroximate (CAS 134098-61-6); Tebufenpyrad (CAS 119168-77-3)

Taxa (evidence): human (high), rat (high)
Life stages: Adult (high)
Sex: Mixed (high)

Background:
Revision of AOP3 (Project: NP/EFSA/PREV/2024/02):
Context – Revision of AOP3: Inhibition of cI leading to parkinsonian motor deficits
In 2017, the European Food Safety Authority (EFSA) started a project aimed at establishing a mechanistic AOP to elucidate the causal relationship between mitochondrial complex I (cI) inhibition and neurotoxic adverse outcomes manifesting in loss of dopamine neurons (EFSA 2017). This resulted in the development of AOP:3 (inhibition of cI leading to parkinsonian motor deficits), which subsequently was endorsed by the Organisation for Economic Co-operation and Development (OECD). The initial conceptualization of AOP3 was supported by empirical evidence derived from studies involving rotenone and MPTP/MPP+. Subsequent studies explored whether additional mitochondrial cI inhibitors could trigger similar neurotoxic effects (Table 1). In particular, AOP:3 became a test/pilot case to provide an in vitro point-of-departure (PoD) for an AOP-informed Integrated Approach to Testing and Assessment, concerning a potential risk of Parkinsonian motor deficits after exposure to Tebufenpyrad (Alimohammadi 2022). These open literature publications provide a valid source of data for implementing the biological plausibility, empirical support and quantitative characterisation of the AOP 3. Its implementation is being conducted under a negotiated procedure with EFSA (Reference: NP/EFSA/PREV/2024/02), which is intended to update AOP 3 by incorporating additional evidence into the AOP wiki.
Table 1. Application of AOP 3 in studies with regulatory relevance 
Study | Regulatory relevance | ETC tested | Reference
Testing of the in vitro battery aligned with AOP3 | Testing the applicability of several assays to form the basis of a consensus mitochondrial toxicity testing platform | Inhibition of cI, cII or cIII | Delp et al. 2019; van der Stel et al. 2020
Case study on the use of an IATA for identification and characterization of Parkinsonian hazard | Read across safety assessment of structurally closely related mitochondrial cI inhibitors | Inhibition of cI | ENV/JM/MONO(2020)22, van der Stel, W. (2021)
Testing the predictivity of the downstream events | Testing the inhibitory potency prediction with the aim to understand how far early KE data can and will predict an AO | Inhibition of cI, cII or cIII | Delp et al., 2021
Calibrate a qAOP to predict downstream KEs | cI inhibitors | Tebby et al., 2022
EFSA Pilot Project on New Approach Methodologies | Margins of Internal Exposure Application to Estimated Brain Exposure Compared to In Vitro PoD | cI inhibitor | Alimohammadi et al. 2023
Hazard assessment | Identification of the signalling network triggered by mitochondrial perturbation induced by the inhibition of cI, cII or cIII in HepG2 cells | Inhibition of cI, cII or cIII | Van der Stel et al., 2022
PoD: Poin t of Departure; IATA: Integrated Approaches to Testing and Assessment; cI: complex, I; cII: complex II; cIII: complex III
Not endorsed

Development strategy:
- Revision of AOP3 (Project: NP/EFSA/PREV/2024/02): The starting conceptual model for this project is based on the key scientific sources reported in table 1. These publications provided the initial evidence for this project, which was further expanded through a structured literature review aimed at updating the link between mitochondrial toxicity and parkinsonian motor deficits across AOP 3. The updates have been documented in a dedicated section, in agreement with the AOP3 point of contact.
For well-established MIEs and KEs, evidence was retrieved from seminal publications recommended by domain experts and supplemented by expert knowledge.  Additional literature was identified, through a structured, non-systematic search using a stressor-based search strategy to retrieve essentiality data and data linking KE887/KE177 to 890/AO through the selected stressors in in vivo studies. Tailored search strings, detailed in a dedicated section at the end of this document, were designed by two information specialists in collaboration with the project team. For each selected stressor, the information specialists conducted a literature search using a quasi-systematic approach. They employed both textwords and database-specific subject headings where available, across the following databases: PubMed, Embase via Elsevier, Web of Science via Clarivate, and Scopus.  
The following criteria were applied to select relevant studies. 
Publication type
Time | IN | Inception – present or 2017- present
Language | IN | English
Publication type | IN | ·Primary research studies ·Reviews
| OUT | ·Expert opinions ·editorials ·letters to the editor ·conference proceedings and posters ·retracted articles ·PhD thesis
In vitro studies
Study design | IN | Any In vitro study design
Population | IN | ·Only cells of the nervous system (i.e., neuronal population and glial cells) at a mature stage ·All species
OUT | All except those included
Exposure | IN | ·Identified stressors (Objective 2) ·The exposure must occur during the mature stage
OUT | ·Chemical mixture ·Less than one control and three concentrations tested
Endpoints | IN | ·ETC inhibition ·Mitochondrial dysfunction (i.e., oxygen consumption rate, mitochondrial membrane potential, elevated reactive oxygen species, mitochondrial oxidative damage) ·Degeneration of dopaminergic neurons
In vivo studies
Study design | IN | Any
OUT | None
Population | IN | Mammals and zebrafish
OUT | All except those included
Exposure | IN | ·Identified stressors. ·The exposure must occur in adults.
OUT | ·In-uterus, developmental stage. ·Mixtures. ·Less than one control and two concentrations tested
Endpoints | IN | ·Labeling of dopaminergic neurons by fluorescent dopamine analogs, or genetically labeled dopaminergic neurons (e.g., GFP expression under control of TH promoter). ·Degeneration of dopaminergic neurons ·Motor deficits
To develop the empirical evidence, chemicals listed in Delp 2019 and Delp 2021 were considered. In addition, for compounds that were identified or measured as cI inhibitor, data were extracted from Alimohammadi et al. (2023); van der Stel-OECD (2020), van der Stel, W. (2021), Van der Stel et al., (2022) and Tebby et al. (2022). Endpoints and assays were selected on their relevance to AOP 3 and the use of appropriate cell models (i.e., neuronal cells and HepG2 for KE1, neuronal cells only for KE2 and KE4). Further details are provided in the KE section “How it is measured” and in the empirical evidence for the KER.
Quantitative understanding of the KERs was gained by modelling the KERs within the qAOP framework and methods that were developed in Tebby et al. (2022) and further developed during the negotiated procedure with EFSA (Reference: NP/EFSA/PREV/2024/02). A set of compounds used for AOP quantification was selected based on availability of multiple-concentration data representing at least two identical adjacent KEs. Equations representing the KERs were selected based on the dose-response data for adjacent KEs. These equations were parameterized using a bayesian framework, which allowed completing data gaps for cIII inhibition with prior knowledge on cI inhibition.
- Not endorsed

Evidence for chemical initiation (Binding of inhibitor, NADH-ubiquinone oxidoreductase (complex I)):
Numerous hydrophobic, amphipathic compounds are known to inhibit the proton pumping NADH:ubiquinone oxidoreductase, also known as the ubiquinone reductase reaction of respiratory chain complex I (Fendel et al., 2008). However, the most studied examples of chemicals that inhibit CI are: rotenone and 1-methyl-4-phenyl-1,2,3,6-tetrahydropyridine (MPTP) (Desplats et al., 2012; Lin et al., 2012; Sava et al., 2007). Both, rotenone (pesticide) and MPP+ (the active metabolite of MPTP) are well known to reproduce the anatomical, neurochemical, behavioural and neuropathological features of PD-like syndrome (Betarbet et al., 200; Greenamyre et al., 2001). Indeed, an overwhelming evidence has accumulated in the existing literature suggesting such a link and therefore these two inhibitors of CI will be discussed in the context of all KE identified in this AOP.
1. Rotenone affinity to complex I binding sites.
Rotenone (a flavonoid, extracted from the several plants e.g. Derris scandens)is one of the most powerful, an irreversible inhibitor of CI, binding with high affinity to CI and is typically used to define the specific activity of this complex. Rotenone is extremely lipophilic, it crosses biological membrane easily and it gets into brain very rapidly. Rotenone inhibits 20 kDa subunit of complex I (PSST) labeling without effect on 36 kDa subunit of complex I (ND1) (Schuler and Casida, 2001). The interaction of rotenone with active ('pulsed') and thermally de-activated ('resting') membrane-bound Complex I as revealed by inhibition of NADH-ubiquinone- and ubiquinol-NAD+ reductase activities was studied. Ki = 1 x 10(-9) M, k(on) = 5 x 10(7) M-1 min-1 and k(off) = 0.02 min-1 (inhibitory effect of rotenone on NADH oxidation) and Ki = 2 x 10(-8) M (inhibition of reverse electron transfer) were determined for pulsed enzyme. The equilibrium between de-activated and active enzyme is reached (K approximately 100) after the slow strongly temperature-dependent de-activation process has completed. Rotenone partially prevents and reverses the enzyme de-activation. About two order of magnitude difference in affinity of rotenone to the active and de-activated forms of the enzyme was demonstrated (Grivennikova et al., 1997). Dose-dependent relative affinities of rotenone to the inhibitory site of CI is shown in Fig. 3B (for more detail Grivennikova et al., 1997).
Most of the studies suggest that hydrophobic inhibitors like rotenone or Piericidin A most likely disrupt the electron transfer between the terminal Fe-S cluster N2 and ubiquinone (Fig. 3A).
Fig. 3A. Rotenone structure and a schematic representation of its binding site (and other Rotenone-like compounds) to CI. IMS: inter-membrane space (based on Lummen, 1998)
Fig. 3B. Fig. 2. Relative affinities of rotenone to the inhibitory site(s) of Complex I. Panel (A): activated submitochondrial particles (SMP) (2.8 mg/ml, approx. 0.4 microM Complex I) were incubated in the standard reaction mixture for 20 min at 25oC and residual initial rate of NADH oxidation was measured. 100% correspond to the specific activity of 1.0 micromol/min per mg of protein. Panel (B): curve 1 (o), SMP (48 microg/ml, approx. 8 nM Complex I) were activated in the assay cuvette and pre-incubated with rotenone in the presence of gramicidin and 10 mM malonate for 20 min at 25oC and the residual NADH oxidase activity was then measured; black circle: the same as (o), except that pre-incubation with rotenone was made in the presence of 10 mM succinate (no gramicidin and malonate), 10 mM malonate and gramicidin were added simultaneously with 100 microM NADH to measure the residual activity. Curve 2, presents the reverse electron transfer activity and curve 3, de-activated SMP were preincubated with rotenone as described for curve 1(o) (for further details see Grivennikova et al., 1997). Panel (C): The same as Panel B, curve 3, except for enzyme concentration was 0.5 mg/ml and rotenone concentration range which was increased to show interaction of the inhibitor with de-activated enzyme. The activity was measured after 200-fold dilution into the assay mixture. All the continues lines corresponds to the theoretical titration curves for the reversible single site inhibition with Ki values of 1 nM, 20 nM and 80 nM for the curves 1, 2 and 3, respectively (for further details see Grivennikova et al., 1997).
2. MPTP affinity to complex I binding sites. MPTP is not directly binding to CI and it is therefore non-toxic to DA neurons. MPTP exerts its toxicity after it is metabolized by mono-amino-oxidase, type B (MAO B), in astrocytes to 1-methyl-4-phenylpyridinium (MPP+). This metabolite binds to CI, and is toxic. MPP+ is a good substrate for dopamine transporters (DAT), expressed selectively by DA neurons (Greenamyre et al (2001). Due to both a positive charge and an amphoteric character, MPP+ specifically accumulates in mitochondria, where despite a lower affinity to the binding site of complex I than rotenone, it reaches high enough intra-mitochondrial concentrations to inhibit CI activity (Ramsay et al., 1991). The binding affinity of MPP+ is low (mM range), and it can be totally reversed by washing out. Competitive binding experiments with rotenone and MPP+ suggest that the two compounds bind to the same site of the CI (Ramasay et al., 1991). Schuler and Casida (2001) reported that MPP+ inhibits PSST and elevates ND1 labelling subunits of the mitochondrial complex I.
3. General characteristics of other complex I inhibitors. There is a variety of CI inhibitors, both naturally occurring besides rotenone such as Piericidin A (from Streptomyces mobaraensis), acetogenins (from various Annonaceae species) as well as their derivatives, and synthetically manufactured compounds like pyridaben and various piperazin derivatives (Ichimaru et al. 2008). They have been used to probe the catalytic activity of complex I especially in order to clarify its ubiquinone binding site and indeed, most of these compounds inhibit the electron transfer step from the Fe-S clusters to ubiquinone (Friedrich et al. 1994). Therefore, classification of CI inhibitors is based on their types of action. Type A inhibitors, like piericidin A, 2-decyl-4-quinazolinyl amine (DQA), annonin VI and rolliniastatin-1 and -2, are considered to be antagonists of the ubiquinone substrate. For piericidin A, it has been shown that it inhibits NADH:Q2 activity in a partially competitive manner. Contrary to type A, type B inhibitors, like the commonly used rotenone, have hydrogen-bonding acceptors only in the cyclic head of the molecule and are non-competitive towards UQ (ubiquinone), but are believed to displace the semiquinone intermediate during the catalysis (Fig. 2). Finally, inhibitors classified as type C, like stigmatellin and capsaicin, form a third group of hydrophobic CI inhibitors that are believed to act as antagonists of reduced ubiquinone (Degli Esposti 1998, Friedrich et al. 1994, Haefeli 2012) (Fig. 2). Competition studies with representatives of all three different types of inhibitors revealed that type A and B and type B and C, but not type A and C, compete with each other for binding. This led to a suggestion that all CI inhibitors acting at the ubiquinone binding pocket share a common binding domain with partially overlapping sites (Okun et al. 1999).
Some inhibitors bind to the outside of the ubiquinone reduction site and do not fit the preceding classification. Examples of such compounds are ADP-ribose, which competes for substrate binding at the NADH site (Zharova and Vinogradov, 1997), and diphenyleneiodonium (DPI) that covalently binds to reduced flavin mononucleotide (FMN) in the hydrophilic part of the enzyme blocking the electron transfer to the Fe-S clusters (Majander et al., 1994). There are also new, commercially available insecticides/acaricides with potential to inhibit mitochondrial respiration such as benzimidazole, bullatacin, 6-chlorobenzothiadiazole, cyhalothrin, Fenazaquin Fenpyroximate, Hoe 110779, Pyridaben, Pyrimidifen, Sandoz 547A, Tebufenpyrad and Thiangazole (Greenamyre et al., 2001). It is clear that they are capable of inhibiting the mammalian CI of mitochondrial respiratory chain, by binding to and blocking ubiquinone-dependent NADH oxidation with high efficacy (Lummen, 1998).

Regulatory relevance (Parkinsonian motor deficits):
Neurotoxic effects shall be carefully addressed and reported in routine required regulatory toxicological studies (acute toxicity studies,short-term toxicity studies, long term toxicity and carcinogenicity studies and reproductive toxicity studies). Regarding neurotoxicity in rodents, inclusion of neurotoxicity investigations in routine toxicology studies shall also be considered. For pesticide active substances the circumstances in which neurotoxicity studies should be performed are listed in Regulation (EU) No 283/2013:
Specific neurotoxicity studies in rodents shall be performed in case of one those following conditions:
- there is indication of neurotoxicity in routine toxicity studies carried out with the active substance;
- the active substance is a structurally related to known neurotoxic compound;
- the active substance has a neurotoxic mode of pesticidal action.
As a result, specific neurotoxicity studies are not routinely required for all pesticide active substances. Specific neurotoxicity testing becomes obligatory only if neurotoxicity has been observed during histopathological evaluation or in case of structural analogy with a known neurotoxic compound. Motor activity should be measured once in short-term repeated dose toxicity studies (OECD 407, 408 and 422) and several times in specific neurotoxicity studies (OECD 424, OECD 426 and cohort 2 of OECD 443). However, this is not a requirement in chronic toxicity studies unless neurotoxic effects have been reported in the shorter studies. The same test (measures horizontal and/or vertical movements in a test chamber) is implemented in both routine studies and neurotoxicity studies. Coordination and balance are evaluated by rotation or rotarod or pole tests, and gait abnormalities by forepaw stride length test. Those tests are not required by any repeated dose toxicity OECD guidelines and they can be optionally incorporated in the design of neurotoxicity studies OECD 424 and OECD 426.
Although motor deficits is the AO in this AOP, degeneration of DA neurons, is also considered an adverse effect in the regulatory framework, even in the absence of clear clinical symptoms or motor deficits. Morphological assessment of brain structures is a standard requirement in the regulatory toxicological studies supporting the risk assessment of chemical substances and it is a regulatory expectation that the anatomical structures belonging to the nigrostriatal pathway would be included and evaluated as part of the standard evaluation of the brain. Treatment related neuronal degeneration, when occurring as a consequence of the treatment, is generally dose-dependent in incidence and severity. However, if not accompanied by clinical signs or behavioral changes indicative of central nervous system pathology, minimal loss of DA neurons would likely remain undetected in the standard histological evaluation, due to the presence of non DA neurons or as a consequence of the subjectivity of non-quantifiable analysis, unless specific markers are used. As multiple forms of perturbation can affect the neurons, some changes are potentially still reversible (e.g. loss of TH or DA) and irreversibility should be confirmed as part of the assessment. It is then important to apply a sensitive and appropriate method (Switzer 2000) and evaluation of the phenotypic markers in the striatum and in the SNpc should be always performed as a minimum standard (Minnema et al., 2014) when investigating perturbation of the nigrostriatal pathway. It should additionally consider that rat is likely to be a poor model to capture this kind of hazard, as demonstrated by the poor sensitivity of rat to MPTP or related compounds and this should be taken into account for the design and interpretation of the studies.
Dissimilarities of chemical induced animal models to human disease are also important and should be carefully weighted when considering the duration and schedule of the study/treatment. Differently from the human disease, with the MPTP animal model, the damage occurs rapidly, is hardly progressive, is little age-dependent and formation of Lewy bodies is sometime not occurring (Efremova et al., 2015). Therefore, for different animals models, the standard 90 days toxicity study could not match with the chronic and progressive characteristics of the human disease and compensatory changes influencing DA metabolism and turnover and protein catabolism can occur during the treatment period with an impact on the time of onset of the lesion (Ossowska et al., 2005).

Domain of applicability:
This proposed AOP is neither sex-dependent nor associated with certain life stage; however, aged animals may be more sensitive. The relevance of this AOP during the developmental period has not been investigated. In vivo testing has no species restriction. The mouse was the species most commonly used in the experimental models conducted with the chemical stressors; though experimental studies using alternative species have been also performed. (Johnson et al. 2015). However, animal models (rodents in particular) would have limitations as they are poorly representative of the long human life-time as well as of the human long-time exposure to the potential toxicants. Human cell-based models would likely have better predictivity for humans than animal cell models. In this case, toxicokinetics information from in-vivo studies would be essential to test the respective concentrations in-vitro on human cells.

Essentiality of the key events:
Essentiality of KEs for this AOP is strong. There is ample evidence from knock out animal models, engineered cells or replacement therapies that blocking, preventing or attenuating an upstream KE is mitigating the AO. In addition, there is experimental support for the KERs as multiple studies performed with modulating factors that attenuate (particularly with antioxidants) or augment (e.g. overexpression of viral-mutated α-synuclein) a KE show that such interference leads to an increase of KE down or the AO.
2 Support for Essentiality of KEs | Defining Question Are downstream KEs and/or the AO prevented if an upstream KE is blocked ? | High (Strong) | Moderate | Low(Weak)
| | Direct evidence from specifically designed experimental studies illustrating essentiality for at least one of the important KEs (e.g. stop/reversibility studies, antagonism, knock out models, etc.) | Indirect evidence that sufficient modification of an expected modulating factor attenuates or augments a KE leading to increase in KE down or AO | No or contradictory experimental evidence of the essentiality of any of the KEs
KE1 Inhibition of complex I | STRONG | Rationale: Inactivation of the NADH:Ubiquinone Oxidoreductase Core Subunit S7 (Ndufs 4 gene knockout mice) that produces CI deficiency causes encephalomyopathy, including ataxia and loss of motor skills (Kruse et al., 2008). NDI1-transducted SK-N-MC cells expressing the rotenone-insensitive single subunit NADH dehydrogenase of yeast (NDI1) that acts as a replacement for the entire CI in mammalian cells were completely resistant to 100 nM rotenone, 100 nM fenpyroximate or 1 uM tebufenpyrad-mediated cell death (at 48 hrs of exposure) indicating that cI inhibitors – induced toxicity requires their biding of CI (Sherer et al., 2003). In all rotenone models, mitochondria CI is inhibited at the dose that cause neurodegeneration (Betarbet et al 2000 and 2006). - Revision of AOP3 (Project: NP/EFSA/PREV/2024/02):The mouse model, MCI-Park, by selectively deleting Ndufs2, an essential subunit of MCI, in dopaminergic neurons using intersectional genomics, reproduces several key features of progressive parkinsonism, including impaired dopamine release from striatal axons and deficits in associative learning. These mice initially displayed only mild fine motor deficits, while severe movements impairment responsive to levo-dopa emerged later in life, mirroring aspects of PD pathology. This progression coincided with the spread of dopaminergic signaling deficits from the striatum to the substantia nigra (Gonzalez-Rodriguez et al. 2020). - Not endorsed
KE2 Mitochondrial dysfunction | STRONG | Rationale: Many studies showing that antioxidants protect the cells against cI inhibitors induced oxidative stress are published (Chen et al. 2015; Lu et al., 2015; Saravanan et al., 2006; Chiu et al., 2015, Sherer et al.2003, Nataraj et al.2015, Wu et al. 1994; Tseng et al. 2014; Li et al. 2010; Kim-Han et al. 2011). This provides (indirect) evidence for essentiality of KE2, if production of reactive oxygen species (ROS) is assumed as direct consequence/sign of mitochondrial dysfunction. Additional evidence comes from experiments with overexpression or activation of antioxidative enzymes (e.g.SOD or ALDH2) , which also prevent rotenone and MPTP/MPP+ induced neurotoxicity (Mudo et al. 2012; Ciu CC et al. 2015). Furthermore, promotion of mitochondrial fusion or blocking of mitochondrial fission prevents or attenuates rotenone and MPTP/MPP+ induced neurotoxicity (Tieu K. et al. 2014).
KE3 Impaired proteostasis | MODERATE | Rationale: Indirect evidence for the role of disturbed alpha-synuclein proteostasis: Lacking of alpha-synuclein expression in mice prevented induction of behavioural symptoms, neuronal degeneration in the nigrostriatal pathway and loss of DA neurons after chronic treatment with MPTP/MPP+ (Fornai et al. 2004; Dauer et al. 2002) . Injection of adeno/lenti-associated virus that expresses wild-type or mutant α-synuclyn into rat, mice or non-human primate SN produced loss of dopaminergic neurons, but the effect is not easily reproduced in transgenic mice overexpressing alpha-synuclein (Kirk, 2002; Klein, 2002; Lo Bianco, 2002; Lauwers, 2003; Kirk, 2003). Rationale for the role of autophagy: Early dendritic and axonal dystrophy, reduction of striatal dopamine content, and the formation of somatic and dendritic ubiquitinated inclusions in DA neurons were prevented by ablation of Atg7 (an essential autophagy related gene (Friedman et al. 2012)). Rationale for the role of Ubiquitin Proteosomal System/Autophagic Lysosomal Pathway (UPS/ALP): Protection from DA neuronal death was also observed in multiple experiments through the pharmacological modulation of the UPS, ALP system; however, there are also contradicting data in the literature. (Inden et al. 2007; Fornai et al. 2003; Dehay et al. 2010; Zhu et al. 2007, Fornai et al. 2005). However, although many lines of evidence exist to support essentiality of impaired proteostasis, a single molecular chain of events cannot be established.
KE4 Degeneration of DA neurons of nigrostriatal pathway | MODERATE | Receptors for advanced glycated end product (AGEs) can activate NF-kB (a transcription factor involved in the inflammatory response) and they are found on microglia cells and astrocytes. Ablation of receptor for advanced glycated end product (RAGE) proved to be protective against MPTP-induced decreases of TH+ neurons and mitigation of microglia and astrocytes reactivity was observed (Teismann et al. 2012). Inhibition of RAGE, which is upregulated in the striatum following rotenone exposure and in response to neuroinflammation, decreases rotenone-induced apoptosis by suppressing NF(Nuclear Factor)-kB activation, as well as the downstream inflammatory markers TNF-alpha, iNOS and myeloperoxidase (Abdelsalam and Safar, 2015). This showed intermingled links between neuronal injury/death and neuroinflammation. Rotenone-induced neurotoxicity was less pronounced in neuron-enriched cultures than in neuron-glia co-cultures (Gao et al., 2002), suggesting that neuron-glia interactions are critical for rotenone-induced neurodegeneration. In addition, in in vitro systems, a decrease in thyroxine hydrosilase (TH) mRNA expression has been observed to be a sufficient signal to trigger microglial reactivity (Sandström et al., 2017).
KE5 Neuroinflammation | MODERATE | Rationale: Following treatment with Rotenone or MPTP/ MPP+, protection of DA neurons and terminals was observed in vivo and in vitro by inhibiting different feature of neuroinflammation (microglia/astrocyte); however, inhibition was different in different models and considered as an indirect evidence of essentiality (Zhou et al., 2007; Gao et al., 2002 and 2003 and 2015; ; Emmrich et al., 2013; Salama et al., 2012; Chang et al., 2013; Wang et al., 2014; Liu et al., 2012, 2015; Borrajo et al., 2013; Brzozowski et al., 2015; Wang et al., 2006; Chung et al., 2011; Sriram et al., 2014; Feng et al., 2002; Sathe et al., 2012; Khan et al., 2014; Ros-Bernal et al., 2011; Ferger et al., 2004; Chao et al., 2009; Rojo et al., 2010; Qian et al., 2011; Dehmer et al., 2000; Bodea et al., 2014). Mice lacking the type-1 Interferons receptor showed an attenuated pro-inflammatory response and reduced loss of dopaminergic neurons induced by MPTP/MPP+. The neuro-protective potential was also confirmed by treatment with a blocking monoclonal antibody against type-1A IFN receptor (interferon receptor) that increased survival of dopaminergic neurons of TH+ (Main et al., 2016).
KE4 Degeneration of DA neurons of nigrostriatal pathway | STRONG | Rationale: Clinical and experimental evidences show that the pharmacological replacement of the dopamine (DA) neurofunction by allografting fetal ventral mesencephalic tissues is successfully replacing degenerated DA neurons resulting in the total reversibility of motor deficit in animal model and partial effect is observed in human patient for PD (Widner et al., 1992; Henderson et al., 1991; Lopez-Lozano et al., 1991; Freed et al., 1990; Peschanski et al., 1994; Spencer et al., 1992). Also, administration of L-DOPA or DA agonists results in an improvement of motor deficits (Calne et al 1970; Fornai et al. 2005). The success of these therapies in man as well as in experimental animal models clearly confirms the causal role of dopamine depletion for PD motor symptoms ( Connolly et al., 2014; Lang et al., 1998; Silva et al., 1997; Cotzias et al., 1969; Uitti et al., 1996; Ferrari-Tonielli et al., 2008; Kelly et al., 1987; Walter et al., 2004; Narabayashi et al., 1984; Matsumoto et al., 1976; De Bie et al., 1999; Uitti et al., 1997; Scott et al., 1998; Moldovan et al., 2015; Deuschl et al., 2006; Fasano et al., 2010; Castrito et al., 2011; Liu et al., 2014; Widner et al., 1992; Henderson et al., 1991; Lopez-Lozano et al., 1991; Freed et al., 1990; Peschanski et al., 1994; Spencer et al., 1992). Furthermore, experimental evidence from animal models of PD and from in-vitro systems indicate that prevention of apoptosis through ablation of BCL-2 family genes prevents or attenuates neurodegeneration of DA neurons (Offen D et al., 1998; Dietz GPH et al. 2002).

Weight of evidence:
Concordance of dose-response relationship.
Data from experiments with the stressor compounds rotenone and MPTP (known inhibitors of the mitochondrial Complex I (CI)) reveal a good concordance of the dose-response relationships between the MIE and AO and within KEs. Although the different KEs have been measured using different methodologies, comparison of data from multiple in-vitro/in-vivo studies shows a general agreement in dose-relationship (see table 1 and 2). There is a good consistency when comparing data on KE4 and the AO after exposure to rotenone and MPTP. However, in vivo rodent studies proved that only exposure to low concentrations of rotenone (rat brain concentration between 20-30 nM of rotenone; Betrabet et al., 2000) or MPTP (mice striatum concentration of approximately 12-47 µM MPP+; Fornai et al., 2005; Thomas et al. 2012) after chronic exposure (approximately 5 weeks) reproduced the anatomical, neurochemical behavioural and neuropathological features similar to the ones observed in Parkinson’s disease (PD). Because of the variability of experimental protocols used, a clear no-effect threshold could not be established; nevertheless, these brain concentrations of rotenone (20-30 nM) and MPP+ (approximately 12-47µM) could serve as probabilistic thresholds for chronic exposure that could reproduce features of PD as both concentrations trigger approximately a 50% inhibition of Complex I (see table 3). Generally, a strong response-response relationship is observed within studies. Some exceptions for this rule are observed between KE3/KE5 and KE4, likely because of the all biological complexity associated with these KEs. In this AOP, neuroinflammation was considered to have a direct effect on degeneration of DA neurons. However, it was not clear at which conditions it would become a modulatory factor and for practical reasons was not included in table 1, 2 and 3 but considered in the weight of evidence analysis.
Table1 Dose-response and temporality table for rotenone.
Rotenone Concentration | KE1aaa Inhibition of C I | KE2aaa Mitochondrial dysfunction | KE3aaa Impaired proteostasis | KE4 Degeneration of DA neurons of nigrostriatal pathway | AO Parkinsonian motor symptoms
5-10 nM in-vitro [1] | + 4-72 hours [1] | + 4-72 hours [4] | + 24 hours [3] | - | -
20-30 nM ex-vivo, rat brain concentration [4-5-2-6] | ++ 4-72 hours (4-5) | ++ 4-72 hours [4-5] | ++ 24 hours [3-2-6] | ++a 5 weeks [2-6] | +++aa 5 weeks [2-6]
100 nM in-vitro [4] | +++ 4-72 hours [4] | +++ 4-72 hours [4] | +++ 24 hours [3] | Corresponding to a concentration above the maximum tolerated dose in-vivo [2-6] | Corresponding to a concentration above the maximum tolerated dose in vivo [2-6]
References: Choi et al. 2008 [1]; Betarbet et al. 2006 [2]; Chou et al. 2010 [3]; Barrientos and Moraes 1999 [4]; Okun et al. 1999 [5]; Betarbet et al. 2000 [6]
-no data available
+: low severity score, ++ intermediate severity score, +++ high severity score
a: 50% of treated animals showed loss of DA neurons in SNpc
aa: All animals affected in KE4 showed impaired motor symptoms
aaa: KE 1, 2 and 3 showed a dose-related severity in the effect and the score ++ was normalized vs. the KE4
Table 2. Dose-Response and Temporality table for MPTP/MPP+
MPTP Administered Dose | MPP+ Brain Concentration | KE1bb Inhibition of C I | KE2bb Mitochondrial dysfunction | KE3b Impaired proteostasis | KE4 Degeneration of DA neurons of nigrostriatal pathway | AO Parkinsonian motor symptoms
1 mg/kg sc infusion [1] | - | - | - | + 4 weeks[1] | +aaa 4 weeks [1] | No effect
5 mg/kg sc infusion [1] | - | - | - | ++ 4 weeks[1] | ++aa 4 weeks [1] | +++ 4 weeks [1]
20-30 mg/kg sporadic ip. injections (4 times every 2 hours) [2, 1] | 47µM [2]^ 12µM [1] | +++ 4 hrs [2] | +++ 4hrs [2] | +++ 4 weeks [1] | +++a 1-4 weeks[2,1] | +++ 4 weeks [1]
References. Fornai et al. 2005 [1]; Thomas et al. 2012 [2]
-no data available
a: approx 50% loss of DA neurons in SNpc
aa: approx 30% loss of DA neurons SN pc
aaa: no loss of DA neurons in SN pc. Reduced level of striata DA
b: for KE3, a dose response effect was observed.
bb: for KE 1 and 2 the severity of the effect was normalized vs. the KE4
^ After single dose MPTP administration, brain concentration was approx. 5.15 µM
Temporal concordance among the MIE, KEs and AO.
There is a strong agreement that loss of DA neurons of the SNpc that project into the putamen is preceded by reduction in DA and degeneration of DA neuronal terminals in the striatum (Bernheimer et al. 1973). The clinical symptoms of a motor deficit are observed when 80% of striatal DA is depleted (Koller et al. 1992) and the sequence of pathological events leading to the adverse outcome has been well-documented (Fujita, et al.2014; O’Malley 2010, Dexter et al. 2013). Temporal concordance (see table 1 and 2) among the KEs can be observed in the experimental models of PD using the chemical stressors rotenone and MPTP (Betarbet 2000 and 2006; Sherer et al. 2003, Fornai et al. 2005). The acute administration of the chemical stressors can trigger a dose-related change from the MIE to impaired proteostasis; however, to trigger KE4 (i.e. degeneration of DA neurons in SNpc with presence of intracytoplasmatic Lewy-like bodies) and motor deficits (AO), proteostasis needs to be disturbed for a minimum period of time (Fornai et al. 2005).
Strength, consistency, and specificity of association of AO and MIE.
Strength and consistency of the association of the AO with the MIE is strong. There is a large body of evidence from in-vitro and in-vivo studies with chemical stressors, showing association between the MIE that triggers an inhibition of CI and the AO (Sherer et al. 2003; Betarbet et al. 2000 and 2006, Fornai et al. 2005). Human data also suggest a link between inhibition of CI and AO (Greenamyre et al. 2001; Schapira et al. 1989; Shults, 2004). Using the two different chemical stressors, rotenone and MPTP, data are consistent and the pattern of activation of the MIE leading of the AO is similar. For rotenone and MPTP, specificity is high; however, there are many inhibitors of the mitochondrial CI without evidence of triggering the AO. When considering the limited amount of chemical stressors for which empirical data are available for supporting the full sequence of KEs, kinetic and metabolic considerations should be taken into account to demonstrate specificity for these compounds. The issue of specificity was also debated during the external review of this AOP and the following information was added:
The vast majority of empirical support available in the literature is based on complex I inhibitors, such as rotenone and MPTP/MPP+, as well as on studies involving genetic impairment of complex I activity. A relatively wide spectrum of structurally different complex I inhibitors have been described over the course of recent decades. Prominent examples are acetogenins (Nat Prod Rep 2005, 22, 269-303); alkaloids (J Neurochem 1996, 66, 1174-1181); antibiotics (BBA 1998, 1364, 222-235; Eur J Biochem 1994, 219, 691-698; JBC 1970, 245, 1992-1997; Bioorg Med Chem 2003, 11, 4569-4575); pesticides (Biochem Soc Trans 1994, 22, 230-233); quinones (JBC 1971, 246, 2346-2353); or vanilloids (ABB 1989, 270, 573-577). Additional information can be also retreived from Fato et al 2009, Espositi et al. 1993, Lagoa et al. 2011 and Park et al. 2003.
All of these structurally different complex I inhibitors were characterized with isolated mitochondria or with submitochondrial particles. Application of bovine heart mitochondria revealed IC50 values in the range of 20-70 nM for piericidin A, fenpyroximate, rotenone, and phenoxan (Eur. J. Biochem 1994, 219, 691-698). IC50 values in the range of 1-10 nM were detected by application of submitochondrial particles with rotenone, molvizarin, rollinstatin-1 and -2, and piericidin A (Biochem J. 1994, 301, 161-167).
Studies involving neuronal cell cultures or in vivo models are in fact rather rare. A systematic comparison of the IC50 values for complex I inhibition and EC50 values for the reduction of ATP levels; cell death was performed with rat fetal striatal neurons (Exp Neurol 2009, 220, 133-142). Due to the lipophilicity of most of the complex I inhibitors tested, the detected EC50 values were in most cases lower than the IC50 values detected for complex I inhibition. EC50 values detected were: annonacin (60 nM), fenazaquin (45 nM), piericidin A (1.6 nM), rollinstatin- 2 (1 nM), rotenone (8 nM), and squamocin (1 nM).
A systematic investigation involving mesencephalic cultures as well as rats was performed for the complex I inhibitor annonacin, a major acetogenin of soursop, a plant suspected to cause an atypical form of PD in Guadeloupe. Mesencephalic cultures treated for 24 h with annonacin revealed EC50 values of 20 nM (annonacin), 34 nM (rotenone), and 1900 nM (MPP+) (Neurosci 2003, 121(2), 287-296). Intravenous application by minipumps over the course of 28 days indicated a passage of annonacin across the blood-brain barrier, and an energy-dependent loss of ca. 30 % of DA neurons in the substantia nigra (Champi et al.2004)).
Weight of Evidence (WoE).
Biological plausibility, coherence, and consistency of the experimental evidence.
The biological plausibility of this AOP is overall considered strong. When using multiple stressors in different studies and assays, the coherence and consistency of the experimental data is well established. Furthermore, in-vivo and in-vitro studies are also in line with the human evidence from PD patients. In addition, although the mechanistic understanding of parkinsonian disorders (and PD in particular) are not fully clear, the KEs and KERs described in this AOP are considered critical for the development of the disease (Fujita et al. 2015, Shulman et al. 2011, Dexter et al. 2013, Dauer et al. 2003).
1 Support for Biological Plausibility of KERs | Defining Question | High (Strong) | Moderate | Low(Weak)
| Is there a mechanistic (i.e. structural or functional) relationship between KEup and KE down consistent with established biological knowledge? | Extensive understanding of the KER based on extensive previous documentation and broad acceptance | The KER is plausible based on analogy to accepted biological relationships, but scientific understanding is not completely established | There is empirical support for a statistical association between KEs but the structural or functional relationship between them is not understood
MIE => KE1 Binding of inhibitor to NADH-ubiquinone oxidoreductase leads of complex I | STRONG | Rationale: As describe in this KER there is an extensive understanding of the functional relationship between binding of an inhibitor to NADH-ubiquinone oxidoreductase (CI) and its inhibition. Different complex I ligands, both naturally occurring, like rotenone (from Derris scandens), piericidin A (from Streptomyces mobaraensis), acetogenins (from various Annonaceae species) and their derivatives, and synthetically manufactured like pyridaben and various piperazin derivatives inhibit the catalytic activity of complex I (Degli Esposti, 1994: Ichimaru et al. 2008; Barrientos and Moraes, 1999; Betarbet et al., 2000).
KE1 => KE2 Inhibition of complex I leads to mitochondrial dysfunction | STRONG | Rationale: There is extensive understanding of the mechanisms explaining how the inhibition of complex I lead to mitochondrial dysfunction (i.e. failure to produce ATP, increase in production of ROS etc). It is well documented that CI inhibition is one of the main sites at which electron leakage to oxygen occurs resulting in oxidative stress (Efremov and Sazanow, 2011; lauren et al. 2010; Greenamyre et al. 2001). These pathological mechanisms are well studied as they are used as readouts for evaluation of mitochondrial dysfunction (Graier et al., 2007; Braun, 2012; Martin, 2011; Correia et al., 2012; Cozzolino et al., 2013
KE2 => KE3 Mitochondrial dysfunction results in impaired proteostasis | MODERATE | Rationale: The weight of evidence supporting the biological plausibility behind the relationship between mitochondrial dysfunction and impaired proteostasis, including the impaired function of UPS and ALP that results in decreased protein degradation and increase protein aggregation is well documented but not fully understood. It is well established that the two main mechanisms that normally remove abnormal proteins (UPS and ALP) rely on physiological mitochondrial function. The role of oxidative stress, due to mitochondrial dysfunction, burdens the proteostasis with oxidized proteins and impairs the chaperone and the degradation systems. This leads to a vicious circle of oxidative stress inducing further mitochondrial impairment (Powers et al., 2009; Zaltieri et al., 2015; McNaught and Jenner, 2001). Therefore, the interaction of mitochondrial dysfunction and UPS /ALP deregulation plays a pivotal role in the pathogenesis of PD (Dagda et al., 2013; Pan et al., 2008; Fornai et al., 2005; Sherer et al., 2002).
KE2 => KE4 Mitochondrial dysfunction leads to the degeneration of dopaminergic neurons of the nigrostriatal pathway | STRONG | Rationale: Mitochondrial are essential for ATP production, ROS management, calcium homeostasis and control of apoptosis. Mitochondrial homeostasis by mitophagy is also an essential process for cellular maintenance (Fujita et al. 2014). Because of their anatomical and physiological characteristics, SNpc DA neurons are considered more vulnerable than other neuronal populations (Sulzer et al. 2013; Surmeier et al.2010). Mechanistic evidence of mutated proteins relate the mitochondrial dysfunction in familial PD with reduced calcium capacity, increased ROS production, increase in mitochondrial membrane permeabilization and increase in cell vulnerability (Koopman et al. 2012; Gandhi et al. 2009). Human studies indicate mitochondrial dysfunction in human idiopathic PD cases in the substantia nigra (Keeney et al., 2006; Parker et al., 1989, 2008; Swerdlow et al., 1996). In addition, systemic application of mitochondrial neurotoxicants such as rotenone or MPTP leads to a preferential loss of nigrostriatal DA neurons (Langston et al., 1983).
KE3 => KE4 Impaired proteostasis leads to degeneration of DA neurons of the nigrostriatal pathway | MODERATE | Rationale: It is well known that impaired proteostasis refers to misfolded and aggregated proteins including alfa-synuclein, deregulated axonal transport of mitochondria and impaired trafficking of cellular organelles. Evidences are linked to PD and experimental PD models as well as from genetic studies (McNaught et al. 2001, 2003; Tieu et al. 2014; Arnold 2011; Rappold et al. 2014). Strong evidence for degeneration of the nigrostriatal pathway comes from the experimental manipulations that directly induce the same disturbances of proteostasis as observed in PD patients (e.g. viral mutated alpha-synuclein expression) or in chronic rotenone/MPTP models trigger degeneration of the nigrostriatal pathway (Kirk et al. 2003; Betarbet et al. 2000 and 2006; Fornai et al. 2005). However, a clear mechanistic proof for the understanding of the exact event triggering cell death is lacking. There is only moderate evidence showing that interventions that correct disturbances of proteostasis after exposure to rotenone would prevent neuronal degeneration and that the disturbances of proteostasis correlate quantitatively under many conditions with the extent of nigrostriatal neuronal degeneration.